FGFR4 ligand binding and activation

Organism: Homo sapiens
Source: Reactome R-HSA-190322; GO: fibroblast growth factor receptor signaling pathway (GO:0008543)

Parent pathway: Signaling by FGFR4
Sub-pathways:
- betaKlotho-mediated ligand binding

FGFR4 is expressed mainly in mature skeletal muscle, and disruption of FGFR4 signaling interrupts limb muscle formation in vertebrates.
References, PMID: 15467729, 1385111, 16597617, 7518429

Steps in order:

Step 1: FGFR4 binds to FGF
In this reaction, FGF receptor in the plasma membrane binds an associating extracellular ligand, a requisite step for subsequent activation. The resulting complex consists of dimerized receptor, two ligand molecules, and heparan sulfate. Also, TGFBR3 (beta-glycan) facilitates the binding of FGF2 with its receptor FGFR1 by binding with FGF2 itself and bringing more ligands into receptor proximity (Andres et al. 1992, Knelson et al. 2013).
Equation: 2 FGFR4 [plasma membrane] + 2 FGFR4-binding FGFs [extracellular region] + HS [extracellular region] => FGFR4 homodimer bound to FGF [plasma membrane]
Activators (+): HS [extracellular region]
Where:
  FGFR4-binding FGFs = any of FGF1, FGF2(143-288), FGF4, FGF6, FGF8-1, FGF9, FGF16, FGF17-1, FGF18, FGF19, FGF20, GalNAc-T178-FGF23(25-251)
  GalNAc-T178-FGF23(25-251): with O-(N-acetylamino)galactosyl-L-threonine at 178
  HS = heparan sulfate
  FGFR4 homodimer bound to FGF = complex of FGFR4 homodimer, 2 FGFR4-binding FGFs, HS
  FGFR4 homodimer = complex of 2 FGFR4
References, PMID: 15863029, 24216509, 16597617, 1556106
Follows, from another pathway: Expression of FGF2 (in POU5F1 (OCT4), SOX2, NANOG activate genes related to proliferation)
Followed by: step 2

Step 2: Autocatalytic phosphorylation of FGFR4
The intrinsic protein tyrosine kinase activity of activated FGF receptor 4 catalyzes multiple phosphorylation events, creating a number of binding sites for membrane bound docking proteins to gather intracellular signaling mediators. Based on sequence alignment, FGFR4 contains 5 of the 8 cytoplasmic tyrosine residues identified in FGFR1.
Equation: FGFR4 homodimer bound to FGF [plasma membrane] + 10 ATP [cytosol] => Activated FGFR4 homodimer [plasma membrane] + 10 ADP [cytosol]
Catalyst: FGFR4 homodimer bound to FGF [plasma membrane], protein tyrosine kinase activity (EC 2.7.10.2)
Where:
  Activated FGFR4 homodimer = complex of 2 FGFR4-binding FGFs, 2 p-5Y-FGFR4, HS
  p-5Y-FGFR4: with O4'-phospho-L-tyrosine at 643, O4'-phospho-L-tyrosine at 642, O4'-phospho-L-tyrosine at 719, O4'-phospho-L-tyrosine at 754, O4'-phospho-L-tyrosine at 764
References, PMID: 8622701, 1379698, 1656221, 11294897
Leads on, in another pathway, to: Activated FGFR4 binds SHC1 (in SHC-mediated cascade:FGFR4); Activated FGFR4 binds FRS2 (in FRS-mediated FGFR4 signaling); Activated FGFR4 binds FRS3 (in FRS-mediated FGFR4 signaling); Activated FGFR4 binds PLCG1 (in Phospholipase C-mediated cascade; FGFR4)

Members (sub-pathways included) (14): FGF1, FGF16, FGF17, FGF18, FGF19, FGF2, FGF20, FGF23, FGF4, FGF6, FGF8, FGF9, FGFR4, KLB